Reaction: L-sorbosone 2,6-lactone (MNXM12066) + Acceptor (MNXM8975) + H2O (WATER) = 2-dehydro-L-idonate (MNXM2177) + a reduced two electron carrier (MNXM36)
Not balanced or not checked.
Compounds:
- L-sorbosone 2,6-lactone (MNXM12066; metacycM:CPD-9056), C6H10O6, charge 0, SMILES O=CC1(O)OCC(O)C(O)C1O
- Acceptor (MNXM8975; keggC:C00028)
- H2O (WATER; mnx:WATER), H2O, charge 0, SMILES [H]O[H]
- 2-dehydro-L-idonate (MNXM2177; chebi:36602), C6H9O7, charge -1, SMILES O=C([O-])C(=O)[C@@H](O)[C@H](O)[C@@H](O)CO
- a reduced two electron carrier (MNXM36; metacycM:Donor-H2), H4*, charge 0, SMILES [H][*]([H])([H])[H]

The same reaction in each source database:
- ModelSEED: H2O + Acceptor + L-sorbosone 2,6-lactone = H+ + L-Sorbosonate + Donor-H2

Names: RXN-9069.c
EC numbers: 1.1.1.-
Source identifiers: ModelSEED rxn25347
MetaNetX MNXR177390
